Riboflavin biosynthesis in Sulfurimonas denitrificans (strain ATCC 33889 / DSM 1251) (Thiomicrospira denitrificans (strain ATCC 33889 / DSM 1251))

Class: Cofactor biosynthesis

Sub-pathway: riboflavin from 2-hydroxy-3-oxobutyl phosphate and 5-amino-6-(D-ribitylamino)uracil
Step 1 of 2: 6,7-dimethyl-8-ribityllumazine synthase, gene ribH (Suden_0402), UniProt Q30TJ8, EC 2.5.1.78
  (2S)-2-hydroxy-3-oxobutyl phosphate + 5-amino-6-(D-ribitylamino)uracil = 6,7-dimethyl-8-(1-D-ribityl)lumazine + phosphate + 2 H2O + H(+) [RHEA:26152]
  Evidence for the pathway: by sequence model
